Candidate Homo sapiens genes, from OCR of the figure and alias matching: ATXN3, ETV5, DACH1

Caption: Figure 2. Network analysis of genes overexpressed in MCF-7/MET-R cells that have acquired resistance to metformin. A data set containing the differentially upregulated genes (called the focus molecules = 474) between metformin-refractory MCF-7/MET-R cells and metformin-sensitive MCF-7 parental cells was overlaid onto a global molecular network developed from information contained in the Ingenuity Pathway (IPA) Knowledge Base. Networks of these focus molecules were then algorithmically generated based on their connectivity. The figure shows upregulated networks with the 5 highest IPA scores (a composite measure that indicates the statistically significance of the interconnection between the molecules depicted in the network). The focus molecules are colored according to the gene expression (fold-change). The nodes are displayed using various shapes that represent the functional class of the gene product. Edges with dashed lines indicate indirect interactions, while continuous lines represent direct interactions.
Paper: Acquired resistance to metformin in breast cancer cells triggers transcriptome reprogramming toward a degradome-related metastatic stem-like profile. Cristina Oliveras-Ferraros, et al. Cell Cycle. 2014 Apr 1;13(7):1132-1144. PMC4013163
Pathway figure: Acquired resistance to metformin in breast cancer cells triggers transcriptome reprogramming toward a degradome-related metastatic stem-like profile
